Heterogeneous nuclear ribonucleoprotein K promotes the progression of lung cancer by inhibiting the p53‐dependent signaling pathway
Heterogeneous nuclear ribonucleoprotein K promotes the progression of lung cancer by inhibiting the p53‐dependent signaling pathway. Mengyuan Li, et al. Thorac Cancer. 2022 May;13(9):1311-1321. PMC9058298, F6

Inhibition of progression of lung cancer cells induced by hnRNPK‐knockdown is dependent on activation of p53 by the p53/p21/cyclin D1 pathway. In response to DNA damage, ATM and ATR are activated and then phosphorylate H2A.X. The signaling transducers CHK1 and CHK2 are also phosphorylated subsequently leading to the phosphorylation and stabilization of hnRNPK and p53. This can transcriptionally activate the downstream signals such as p21 and other DNA damage repair associated genes. Therefore, p21 interacts with cyclin D1 finally resulting in cell cycle arrest

Text mining of the figure suggests these Homo sapiens genes: HNRNPK, ATR, ATM, CCND1
Text mining of the figure suggests these Mus musculus genes: Hnrnpk, Atr, Atm, Ccnd1
